OptFlux repository model iCyj826: Butanoate metabolism
Organism: an organism that the file does not name
4 reactions and 3 genes.
The model file names no subsystems; reactions are grouped by the subsystem or pathway that their identifiers have in BiGG, VMH, KEGG or MetaCyc, so a group may be only a fragment of its pathway.

1. butyraldehyde:NAD+ oxidoreductase (CoA-acetylating), EC 1.2.1.10
   NAD + CoA + Butanal <=> NADH + H+ + Butyryl-CoA  (cytosol)
   Genes: Cyan7822_1604

2. Acetoacetate:CoA ligase (AMP-forming), EC 6.2.1.16
   H+ + ATP + CoA + Acetoacetate => PPi + AMP + Acetoacetyl-CoA  (cytosol)
   Genes: Cyan7822_2625

3. rxn02527, EC 1.1.1.-
   NADH + H+ + Butanal <=> NAD + n-Butanol  (cytosol)
   Genes: Cyan7822_3475

4. rxn02528, EC 1.1.1.-
   H+ + NADPH + Butanal <=> NADP + n-Butanol  (cytosol)
   Genes: Cyan7822_3475

Genes: Cyan7822_1604, Cyan7822_2625, Cyan7822_3475